Kinetic measurements of one enzymatic reaction
Beta vulgaris: NADH:ubiquinone reductase (non-electrogenic) (EC 1.6.5.9). Source: Partial Purification and Characterization of Complex I, NADH:Ubiquinone Reductase, from the Inner Membrane of Beetroot Mitochondria (PMID 16668682).
  reverse direction; tissue root; pH 7, 25 °C; concentration(Ubiquinone) 0 to 0.0002 M, Vmax 9.667e-05 mol s^-1 g^-1, Km(Ubiquinone) 0.000143 M, Km(NADH) 1.9e-05 M, concentration(NADH) 0 to 0.0002 M
Bos taurus: NADH dehydrogenase (EC 1.6.99.3). Source: Catalytic activity of NADH-ubiquinone oxidoreductase (complex I) in intact mitochondria. evidence for the slow active/inactive transition (PMID 11124957).
  reverse direction; tissue heart; rate law Michaelis-Menten; pH 8, 30 °C; concentration(NADH) 0.0002 M, concentration(unknown compound) 0.01 mg/ml, concentration(Ubiquinone) 0 to 0.0002 M, kcat 53 s^-1
  reverse direction; tissue heart; rate law Michaelis-Menten; pH 8, 30 °C; Km(Ubiquinone) 1e-05 M, concentration(Ubiquinone) 0 to 0.0002 M, concentration(NADH) 0.0002 M, kcat 50 s^-1, concentration(unknown compound) 0.01 mg/ml
  reverse direction; tissue heart; rate law Michaelis-Menten; pH 8, 30 °C; concentration(Ubiquinone) 5e-05 M, concentration(unknown compound) 0.01 mg/ml, Km(NADH) 7e-06 M, kcat 50 s^-1, concentration(NADH) 0 to 8.5e-05 M
Rattus norvegicus: NADH dehydrogenase (EC 1.6.99.3). Source: Catalytic activity of NADH-ubiquinone oxidoreductase (complex I) in intact mitochondria. evidence for the slow active/inactive transition (PMID 11124957).
  reverse direction; tissue heart; rate law Michaelis-Menten; pH 8, 30 °C; concentration(unknown compound) 0.01 mg/ml, kcat 40 s^-1, concentration(NADH) 0.0002 M, concentration(Ubiquinone) 0 to 0.0002 M, Km(Ubiquinone) 5e-06 M
  reverse direction; tissue heart; rate law Michaelis-Menten; pH 8, 30 °C; concentration(unknown compound) 0.01 mg/ml, concentration(NADH) 0 to 0.0001 M, Km(NADH) 9e-06 M, kcat 40 s^-1, concentration(Ubiquinone) 5e-05 M

Reaction: NAD+ + Ubiquinol <-> NADH + H+ + Ubiquinone (SABIO-RK)